MNXR106751: propanoyl-CoA:(2S)-methylmalonyl-CoA malonyltransferase (cyclizing)

Reaction: 6 (S)-methylmalonyl-CoA + propanoyl-CoA + 12 H(+) + 6 NADPH = 6 CO2 + 6-deoxyerythronolide B + 6 NADP(+) + 7 CoA + H2O
Mass and charge balanced.
Compounds:
- (S)-methylmalonyl-CoA (MNXM1107904; chebi:57327), C25H35N7O19P3S, charge -5, SMILES C[C@@H](C(=O)[O-])C(=O)SCCNC(=O)CCNC(=O)[C@H](O)C(C)(C)COP(=O)([O-])OP(=O)([O-])OC[C@H]1O[C@@H](N2C=NC3=C2N=CN=C3N)[C@H](O)[C@@H]1OP(=O)([O-])[O-]
- propanoyl-CoA (MNXM1364266; chebi:57392), C24H36N7O17P3S, charge -4, SMILES CCC(=O)SCCNC(=O)CCNC(=O)[C@H](O)C(C)(C)COP(=O)([O-])OP(=O)([O-])OC[C@H]1O[C@@H](N2C=NC3=C2N=CN=C3N)[C@H](O)[C@@H]1OP(=O)([O-])[O-]
- H(+) (MNXM1; mnx:PROTON), H, charge 1, SMILES [H+]
- NADPH (MNXM738702; chebi:57783), C21H26N7O17P3, charge -4, SMILES NC(=O)C1=CN([C@@H]2O[C@H](COP(=O)([O-])OP(=O)([O-])OC[C@H]3O[C@@H](N4C=NC5=C4N=CN=C5N)[C@H](OP(=O)([O-])[O-])[C@@H]3O)[C@@H](O)[C@H]2O)C=CC1
- CO2 (MNXM13; chebi:16526), CO2, charge 0, SMILES O=C=O
- 6-deoxyerythronolide B (MNXM2496; chebi:16089), C21H38O6, charge 0, SMILES CC[C@H]1OC(=O)[C@H](C)[C@@H](O)[C@H](C)[C@@H](O)[C@@H](C)C[C@@H](C)C(=O)[C@H](C)[C@@H](O)[C@H]1C
- NADP(+) (MNXM5; chebi:58349), C21H25N7O17P3, charge -3, SMILES NC(=O)C1=CC=C[N+]([C@@H]2O[C@H](COP(=O)([O-])OP(=O)([O-])OC[C@H]3O[C@@H](N4C=NC5=C4N=CN=C5N)[C@H](OP(=O)([O-])[O-])[C@@H]3O)[C@@H](O)[C@H]2O)=C1
- CoA (MNXM727276; chebi:57287), C21H32N7O16P3S, charge -4, SMILES CC(C)(COP(=O)([O-])OP(=O)([O-])OC[C@H]1O[C@@H](N2C=NC3=C2N=CN=C3N)[C@H](O)[C@@H]1OP(=O)([O-])[O-])[C@@H](O)C(=O)NCCC(=O)NCCS
- H2O (WATER; mnx:WATER), H2O, charge 0, SMILES [H]O[H]
EC numbers: 2.3.1.94 (6-deoxyerythronolide-B synthase)

The same reaction in each source database:
- KEGG R00918 (propanoyl-CoA:(2S)-methylmalonyl-CoA malonyltransferase (cyclizing); propanoyl-CoA:(2S)-methylmalonyl-CoA 2-C-acyltransferase (decarboxylating, oxoacyl-reducing and cyclizing)): Propanoyl-CoA + 6 (S)-Methylmalonyl-CoA + 6 NADPH + 6 H+ <=> 6-Deoxyerythronolide B + 7 CoA + 6 CO2 + H2O + 6 NADP+
- MetaCyc ERYTHRONOLIDE-SYNTHASE-RXN: propanoyl-CoA + 6 (S)-methylmalonyl-CoA + 6 NADPH + 12 H+ => 6-deoxyerythronolide B + 7 coenzyme A + 6 CO2 + H2O + 6 NADP+
- Rhea 23068: 6 (S)-methylmalonyl-CoA + propanoyl-CoA + 6 NADPH + 12 H(+) = 6-deoxyerythronolide B + 6 CO2 + 6 NADP(+) + 7 CoA + H2O
- ModelSEED rxn14350 (propanoyl-CoA:(2S)-methylmalonyl-CoA malonyltransferase (cyclizing)): 6 NADPH + 12 H+ + Propionyl-CoA + 6 D-methylmalonyl-CoA = H2O + 6 NADP + 7 CoA + 6 CO2 + 6-Deoxyerythronolide B
